Pyruvate-dehydrogenase-acetylDHlipoyl (cpd28011) in ModelSEED biochemistry

formula C17H31N2O3R2S2, charge 1; SMILES *CC(=O)[C@H](CCCCNC(=O)CCCCC(S)CCSC(C)=O)[NH2+]*

Synonyms: a [pyruvate dehydrogenase E2 protein] N6-S-acetyldihydrolipoyl-L-lysine; an [acetoin dehydrogenase E2 protein] N6-S-acetyldihydrolipoyl-L-lysine

MetaCyc Acetoin-Dehydrogenase-E2-acetyl-DH-lipoyl, Pyruvate-dehydrogenase-acetylDHlipoyl

Formed in:
- 2-Hydroxyethyl-ThPP + Pyruvate-dehydrogenase-lipoate <=> TPP + Pyruvate-dehydrogenase-acetylDHlipoyl (rxn22957, EC 1.2.4.1)
- Acetyl-CoA + Pyruvate-dehydrogenase-dihydrolipoate <=> CoA + Pyruvate-dehydrogenase-acetylDHlipoyl (rxn25978, EC 2.3.1.12)
- Pyruvate + H+ + Pyruvate-dehydrogenase-lipoate <=> CO2 + Pyruvate-dehydrogenase-acetylDHlipoyl (rxn25979, EC 1.2.4.1)
- ACTN + Pyruvate-dehydrogenase-lipoate <=> Acetaldehyde + Pyruvate-dehydrogenase-acetylDHlipoyl (rxn58310)